Illustration of AB–PrPC–tau signaling via Fyn pathway
Alzheimer’s Amyloid-β Oligomers Rescue Cellular Prion Protein Induced Tau Reduction via the Fyn Pathway. Rong-Jie Chen, et al. ACS Chem Neurosci. 2013 Sep 18;4(9):1287-1296. PMC3778425, F8

Illustration of Aβ–PrPC–tau signaling via Fyn pathway. Molecules involved in the Aβ–PrPC–tau signaling and the relative subcellular localizations are indicated.

Text mining of the figure suggests these Homo sapiens genes: MAPT, FYN, MAP2K1, MAP2K2
